Diclofenac (part 3 of 3)
Homo sapiens, Comparative Toxicogenomics Database, MeSH D004008

- [[Dimethyl Sulfoxide results in increased hepatocyte differentiation] which results in decreased susceptibility to Diclofenac] inhibits the reaction [Diclofenac results in increased expression of HMOX1 mRNA], in Hepatocytes, Cell Line (PMID 27313093)
- [[Dimethyl Sulfoxide results in increased hepatocyte differentiation] which results in decreased susceptibility to Diclofenac] inhibits the reaction [Diclofenac results in increased expression of HSPA5 mRNA], in Hepatocytes, Cell Line (PMID 27313093)
- [[Dimethyl Sulfoxide results in increased hepatocyte differentiation] which results in decreased susceptibility to Diclofenac] inhibits the reaction [Diclofenac results in increased expression of SOD2 mRNA], in Hepatocytes, Cell Line (PMID 27313093)
- [[Dimethyl Sulfoxide results in increased hepatocyte differentiation] which results in decreased susceptibility to Diclofenac] inhibits the reaction [Diclofenac results in increased reactive oxygen species biosynthetic process], in Hepatocytes, Cell Line (PMID 27313093)
- [[Dimethyl Sulfoxide results in increased hepatocyte differentiation] which results in decreased susceptibility to Diclofenac] which results in decreased activity of CASP3 protein, in Hepatocytes, Cell Line (PMID 27313093)
- Ethacrynic Acid inhibits the reaction [[[Dimethyl Sulfoxide results in increased hepatocyte differentiation] which results in decreased susceptibility to Diclofenac] which results in decreased activity of CASP3 protein], in Hepatocytes, Cell Line (PMID 27313093)
- Ethacrynic Acid promotes the reaction [Diclofenac promotes the reaction [TNF protein inhibits the reaction [[[Dimethyl Sulfoxide results in increased hepatocyte differentiation] which results in decreased susceptibility to Diclofenac] which results in decreased activity of CASP3 protein]]], in Hepatocytes, Cell Line (PMID 27313093)
- TNF protein affects the reaction [[[Dimethyl Sulfoxide results in increased hepatocyte differentiation] which results in decreased susceptibility to Diclofenac] inhibits the reaction [Diclofenac results in increased expression of HSPA5 mRNA]], in Hepatocytes, Cell Line (PMID 27313093)
- TNF protein affects the reaction [[[Dimethyl Sulfoxide results in increased hepatocyte differentiation] which results in decreased susceptibility to Diclofenac] inhibits the reaction [Diclofenac results in increased expression of SOD2 mRNA]], in Hepatocytes, Cell Line (PMID 27313093)
- TNF protein inhibits the reaction [[Dimethyl Sulfoxide results in increased hepatocyte differentiation] which results in decreased susceptibility to Diclofenac], in Hepatocytes, Cell Line (PMID 27313093)
- TNF protein inhibits the reaction [[[Dimethyl Sulfoxide results in increased hepatocyte differentiation] which results in decreased susceptibility to Diclofenac] inhibits the reaction [Diclofenac results in increased activity of CASP8 protein]], in Hepatocytes, Cell Line (PMID 27313093)
- TNF protein inhibits the reaction [[[Dimethyl Sulfoxide results in increased hepatocyte differentiation] which results in decreased susceptibility to Diclofenac] inhibits the reaction [Diclofenac results in increased expression of ATF4 mRNA]], in Hepatocytes, Cell Line (PMID 27313093)
- TNF protein inhibits the reaction [[[Dimethyl Sulfoxide results in increased hepatocyte differentiation] which results in decreased susceptibility to Diclofenac] inhibits the reaction [Diclofenac results in increased expression of DDIT3 mRNA]], in Hepatocytes, Cell Line (PMID 27313093)
- TNF protein inhibits the reaction [[[Dimethyl Sulfoxide results in increased hepatocyte differentiation] which results in decreased susceptibility to Diclofenac] inhibits the reaction [Diclofenac results in increased reactive oxygen species biosynthetic process]], in Hepatocytes, Cell Line (PMID 27313093)
- TNF protein inhibits the reaction [[[Dimethyl Sulfoxide results in increased hepatocyte differentiation] which results in decreased susceptibility to Diclofenac] which results in decreased activity of CASP3 protein], in Hepatocytes, Cell Line (PMID 27313093)
- [TNF protein inhibits the reaction [[Dimethyl Sulfoxide results in increased hepatocyte differentiation] which results in decreased susceptibility to Diclofenac]] which results in decreased expression of CRP mRNA, in Hepatocytes, Cell Line (PMID 27313093)
- [TNF protein inhibits the reaction [[Dimethyl Sulfoxide results in increased hepatocyte differentiation] which results in decreased susceptibility to Diclofenac]] which results in decreased expression of CXCL8 mRNA, in Hepatocytes, Cell Line (PMID 27313093)
- [TNF protein inhibits the reaction [[Dimethyl Sulfoxide results in increased hepatocyte differentiation] which results in decreased susceptibility to Diclofenac]] which results in decreased expression of CYP2C9 mRNA, in Hepatocytes, Cell Line (PMID 27313093)
- [TNF protein inhibits the reaction [[Dimethyl Sulfoxide results in increased hepatocyte differentiation] which results in decreased susceptibility to Diclofenac]] which results in decreased expression of CYP3A4 mRNA, in Hepatocytes, Cell Line (PMID 27313093)
- [TNF protein inhibits the reaction [[Dimethyl Sulfoxide results in increased hepatocyte differentiation] which results in decreased susceptibility to Diclofenac]] which results in decreased secretion of CRP protein, in Hepatocytes, Cell Line (PMID 27313093)
- [TNF protein inhibits the reaction [[Dimethyl Sulfoxide results in increased hepatocyte differentiation] which results in decreased susceptibility to Diclofenac]] which results in decreased secretion of CXCL8 protein, in Hepatocytes, Cell Line (PMID 27313093)
- Diclofenac results in decreased leukocyte chemotaxis, in Leukocytes (PMID 6845886)
- Diclofenac results in increased membrane depolarization, in Liver, Cell Line, Spheroids, Cellular, Mitochondria (PMID 36941454)
- Diclofenac results in increased micronucleus organization, in Lymphocytes, Cell Line (PMID 32087850)
- [Diclofenac co-treated with Glucose deficiency co-treated with Galactose] results in decreased mitochondrial ATP synthesis coupled electron transport, in Hep G2 Cells (PMID 25746382)
- Diclofenac results in increased negative regulation of cell population proliferation, in Bronchi, Neuroendocrine Cells, Cell Line, Tumor (PMID 33785417)
- Diclofenac results in increased negative regulation of cell population proliferation, in A549 Cells (PMID 33785417)
- Diclofenac results in increased negative regulation of cellular metabolic process, in Hep G2 Cells (PMID 35537566)
- Diclofenac results in increased negative regulation of mitotic cell cycle, in Lymphocytes, Cell Line (PMID 32087850)
- Diclofenac results in increased negative regulation of oxygen metabolic process, in Hepatocytes, Cell Line, Tumor (PMID 35748891)
- Diclofenac results in decreased phospholipase A2 activity, in HEK293 Cells (PMID 32220568)
- [thymoquinone co-treated with Diclofenac] results in decreased phospholipase A2 activity, in HEK293 Cells (PMID 32220568)
- 1,2-bis(2-aminophenoxy)ethane N,N,N',N'-tetraacetic acid acetoxymethyl ester inhibits the reaction [[Diclofenac co-treated with TNF protein co-treated with IFNG protein] results in increased positive regulation of apoptotic process], in Hep G2 Cells (PMID 26609140)
- 1,2-bis(2-aminophenoxy)ethane N,N,N',N'-tetraacetic acid acetoxymethyl ester inhibits the reaction [[Diclofenac co-treated with TNF protein] results in increased positive regulation of apoptotic process], in Hep G2 Cells (PMID 26609140)
- 2-aminoethoxydiphenyl borate inhibits the reaction [[Diclofenac co-treated with TNF protein co-treated with IFNG protein] results in increased positive regulation of apoptotic process], in Hep G2 Cells (PMID 26609140)
- 2-aminoethoxydiphenyl borate inhibits the reaction [[Diclofenac co-treated with TNF protein] results in increased positive regulation of apoptotic process], in Hep G2 Cells (PMID 26609140)
- ATF6 affects the reaction [[TNF protein co-treated with Diclofenac] results in increased positive regulation of apoptotic process], in Hep G2 Cells (PMID 24752500)
- [CYP3A4 protein co-treated with CYP2C9 protein] promotes the reaction [Diclofenac results in increased positive regulation of apoptotic process], in Hep G2 Cells (PMID 28762043)
- DDIT3 affects the reaction [[TNF protein co-treated with Diclofenac] results in increased positive regulation of apoptotic process], in Hep G2 Cells (PMID 24752500)
- [Diclofenac co-treated with TNF protein co-treated with IFNG protein] results in increased positive regulation of apoptotic process, in Hep G2 Cells (PMID 26609140)
- [Diclofenac co-treated with TNF protein] results in increased positive regulation of apoptotic process, in Hep G2 Cells (PMID 26609140)
- Diclofenac results in increased positive regulation of apoptotic process, in Hep G2 Cells (PMID 24752500, 28762043)
- EIF2AK3 affects the reaction [[TNF protein co-treated with Diclofenac] results in increased positive regulation of apoptotic process], in Hep G2 Cells (PMID 24752500)
- EIF4A1 affects the reaction [[TNF protein co-treated with Diclofenac] results in increased positive regulation of apoptotic process], in Hep G2 Cells (PMID 24752500)
- ERN1 affects the reaction [[TNF protein co-treated with Diclofenac] results in increased positive regulation of apoptotic process], in Hep G2 Cells (PMID 24752500)
- NFE2L2 protein inhibits the reaction [[TNF protein co-treated with Diclofenac] results in increased positive regulation of apoptotic process], in Hep G2 Cells (PMID 24752500)
- salubrinal inhibits the reaction [[TNF protein co-treated with Diclofenac] results in increased positive regulation of apoptotic process], in Hep G2 Cells (PMID 24752500)
- TNF protein promotes the reaction [Diclofenac results in increased positive regulation of apoptotic process], in Hep G2 Cells (PMID 24752500)
- Tunicamycin inhibits the reaction [[TNF protein co-treated with Diclofenac] results in increased positive regulation of apoptotic process], in Hep G2 Cells (PMID 24752500)
- Diclofenac results in decreased positive regulation of ATP biosynthetic process, in Hepatocytes, Cell Line, Tumor (PMID 26921665)
- [Diclofenac results in increased susceptibility to Hydrogen Peroxide] which results in decreased positive regulation of ATP biosynthetic process, in HL-60 Cells (PMID 28754375)
- [Hydrogen Peroxide results in increased susceptibility to Diclofenac] which results in decreased positive regulation of ATP biosynthetic process, in HL-60 Cells (PMID 28754375)
- AICA ribonucleotide inhibits the reaction [Diclofenac results in increased positive regulation of cell death], in Liver, Hepatocytes (PMID 27792760)
- CYP2C19 protein promotes the reaction [Diclofenac results in increased positive regulation of cell death], in Hep G2 Cells (PMID 28762043)
- CYP2C9 protein promotes the reaction [Diclofenac results in increased positive regulation of cell death], in Hep G2 Cells (PMID 28762043)
- CYP3A4 protein promotes the reaction [Diclofenac results in increased positive regulation of cell death], in Hep G2 Cells (PMID 28762043)
- Diclofenac affects positive regulation of cell death, in Hep G2 Cells (PMID 23397584)
- Diclofenac results in increased positive regulation of cell death, in Hep G2 Cells (PMID 25860621)
- Diclofenac results in increased positive regulation of cell death, in Synovial Membrane, Fibroblasts, Cell Line (PMID 19192274)
- Diclofenac results in increased positive regulation of cell death, in Jejunum (PMID 24770551)
- Diclofenac results in increased positive regulation of cell death, in Hepatocytes, Cells, Cultured (PMID 27590069)
- Diclofenac results in increased positive regulation of cell death, in HL-60 Cells (PMID 28754375)
- Diclofenac results in increased positive regulation of cell death, in Liver, Hepatocytes (PMID 27792760)
- [Diclofenac results in increased susceptibility to Hydrogen Peroxide] which results in increased positive regulation of cell death, in HL-60 Cells (PMID 28754375)
- [Hydrogen Peroxide results in increased susceptibility to Diclofenac] which results in increased positive regulation of cell death, in HL-60 Cells (PMID 28754375)
- Diclofenac results in increased positive regulation of cytosolic calcium ion concentration, in Hep G2 Cells (PMID 28762043)
- 1,2-bis(2-aminophenoxy)ethane N,N,N',N'-tetraacetic acid acetoxymethyl ester inhibits the reaction [Diclofenac results in increased positive regulation of ERK1 and ERK2 cascade], in Hep G2 Cells (PMID 26609140)
- 2-aminoethoxydiphenyl borate inhibits the reaction [Diclofenac results in increased positive regulation of ERK1 and ERK2 cascade], in Hep G2 Cells (PMID 26609140)
- Calcium promotes the reaction [Diclofenac results in increased positive regulation of ERK1 and ERK2 cascade], in Hep G2 Cells (PMID 26609140)
- Diclofenac results in increased positive regulation of ERK1 and ERK2 cascade, in Hep G2 Cells (PMID 26609140)
- pyrazolanthrone inhibits the reaction [Diclofenac results in increased positive regulation of ERK1 and ERK2 cascade], in Hep G2 Cells (PMID 26609140)
- 1,2-bis(2-aminophenoxy)ethane N,N,N',N'-tetraacetic acid acetoxymethyl ester inhibits the reaction [Diclofenac results in increased positive regulation of JNK cascade], in Hep G2 Cells (PMID 26609140)
- 2-aminoethoxydiphenyl borate inhibits the reaction [Diclofenac results in increased positive regulation of JNK cascade], in Hep G2 Cells (PMID 26609140)
- Calcium promotes the reaction [Diclofenac results in increased positive regulation of JNK cascade], in Hep G2 Cells (PMID 26609140)
- Diclofenac results in increased positive regulation of JNK cascade, in Hep G2 Cells (PMID 26609140)
- Diclofenac results in decreased positive regulation of mitochondrial membrane potential, in Hep G2 Cells (PMID 28762043)
- [Diclofenac results in increased susceptibility to Hydrogen Peroxide] which results in decreased positive regulation of mitochondrial membrane potential, in HL-60 Cells (PMID 28754375)
- [Hydrogen Peroxide results in increased susceptibility to Diclofenac] which results in decreased positive regulation of mitochondrial membrane potential, in HL-60 Cells (PMID 28754375)
- Diclofenac inhibits the reaction [Oligomycins results in increased positive regulation of prostaglandin biosynthetic process], in Synovial Membrane, Fibroblasts, Cells, Cultured (PMID 24609059)
- Diclofenac inhibits the reaction [[Oligomycins results in increased positive regulation of prostaglandin biosynthetic process] which results in increased abundance of Dinoprostone], in Synovial Membrane, Fibroblasts, Cells, Cultured (PMID 24609059)
- Diclofenac results in increased positive regulation of reactive oxygen species biosynthetic process, in Hepatocytes, Cell Line, Tumor (PMID 26921665)
- Diclofenac results in increased positive regulation of reactive oxygen species biosynthetic process, in Hep G2 Cells (PMID 28762043)
- [CYP3A4 protein co-treated with CYP2C9 protein co-treated with UGT2B7 protein] promotes the reaction [Diclofenac results in increased positive regulation of superoxide anion generation], in Hep G2 Cells, Mitochondria (PMID 28762043)
- Diclofenac results in increased positive regulation of superoxide anion generation, in Hep G2 Cells, Mitochondria (PMID 28762043)
- Diclofenac inhibits the reaction [[Mustard Gas results in increased prostaglandin biosynthetic process] which results in increased abundance of Dinoprostone], in Epidermis, Keratinocytes, Cell Line (PMID 31048000)
- Diclofenac results in decreased prostaglandin-endoperoxide synthase activity, in HEK293 Cells (PMID 32220568)
- [thymoquinone co-treated with Diclofenac] results in decreased prostaglandin-endoperoxide synthase activity, in HEK293 Cells (PMID 32220568)
- Diclofenac affects prostaglandin metabolic process, in HEK293 Cells (PMID 32220568)
- [Diclofenac affects prostaglandin metabolic process] which results in decreased abundance of Dinoprostone, in HEK293 Cells (PMID 32220568)
- [thymoquinone co-treated with Diclofenac] affects prostaglandin metabolic process, in HEK293 Cells (PMID 32220568)
- [[thymoquinone co-treated with Diclofenac] affects prostaglandin metabolic process] which results in decreased abundance of Dinoprostone, in HEK293 Cells (PMID 32220568)
- Acetylcysteine inhibits the reaction [Diclofenac results in increased reactive oxygen species biosynthetic process], in Hepatocytes, Cell Line (PMID 27313093)
- Acetylcysteine inhibits the reaction [[TNF protein co-treated with Diclofenac] results in increased reactive oxygen species biosynthetic process], in Hepatocytes, Cell Line (PMID 27313093)
- Diclofenac results in increased reactive oxygen species biosynthetic process, in Hepatocytes, Cell Line (PMID 27313093)
- [TNF protein co-treated with Diclofenac] results in increased reactive oxygen species biosynthetic process, in Hepatocytes, Cell Line (PMID 27313093)
- Diclofenac affects regulation of ATP metabolic process, in Hep G2 Cells (PMID 25746382)
- [Diclofenac affects regulation of ATP metabolic process] which results in increased abundance of Adenosine Triphosphate, in Hep G2 Cells (PMID 25746382)
- Diclofenac results in decreased regulation of ATP metabolic process, in Jejunum (PMID 24770551)
- [Diclofenac results in decreased regulation of ATP metabolic process] which results in decreased abundance of Adenosine Triphosphate, in Jejunum (PMID 24770551)
- Diclofenac results in increased regulation of blood pressure, in Arteries (PMID 18576898)
- Misoprostol inhibits the reaction [Diclofenac results in increased regulation of blood pressure], in Arteries (PMID 18576898)
- Diclofenac inhibits the reaction [Thapsigargin affects regulation of mitochondrial membrane potential], in Neurons, Cell Line, Tumor (PMID 16388830)
- Diclofenac inhibits the reaction [Tunicamycin affects regulation of mitochondrial membrane potential], in Neurons, Cell Line, Tumor (PMID 16388830)
- Diclofenac results in increased response to oxidative stress, in Hepatocytes, Cells, Cultured (PMID 14609740)
- Diclofenac affects unsaturated fatty acid biosynthetic process, in HEK293 Cells (PMID 32220568)
- [Diclofenac affects unsaturated fatty acid biosynthetic process] which results in increased abundance of 8,11,14-Eicosatrienoic Acid, in HEK293 Cells (PMID 32220568)
- [Diclofenac affects unsaturated fatty acid biosynthetic process] which results in increased abundance of Arachidonic Acid, in HEK293 Cells (PMID 32220568)
- [Diclofenac affects unsaturated fatty acid biosynthetic process] which results in increased abundance of Docosahexaenoic Acids, in HEK293 Cells (PMID 32220568)
- [Diclofenac affects unsaturated fatty acid biosynthetic process] which results in increased abundance of Eicosapentaenoic Acid, in HEK293 Cells (PMID 32220568)
- thymoquinone inhibits the reaction [[Diclofenac affects unsaturated fatty acid biosynthetic process] which results in increased abundance of 8,11,14-Eicosatrienoic Acid], in HEK293 Cells (PMID 32220568)
- thymoquinone inhibits the reaction [[Diclofenac affects unsaturated fatty acid biosynthetic process] which results in increased abundance of Arachidonic Acid], in HEK293 Cells (PMID 32220568)
- thymoquinone inhibits the reaction [[Diclofenac affects unsaturated fatty acid biosynthetic process] which results in increased abundance of Docosahexaenoic Acids], in HEK293 Cells (PMID 32220568)
- thymoquinone inhibits the reaction [[Diclofenac affects unsaturated fatty acid biosynthetic process] which results in increased abundance of Eicosapentaenoic Acid], in HEK293 Cells (PMID 32220568)
- Diclofenac results in decreased xenobiotic detoxification by transmembrane export across the plasma membrane, in Liver, Cell Line, Tumor (PMID 30659321)
- [Diclofenac results in decreased xenobiotic detoxification by transmembrane export across the plasma membrane] which results in increased import of Sorafenib, in Liver, Cell Line, Tumor (PMID 30659321)
- Diclofenac results in decreased xenobiotic glucuronidation, in Microsomes, Liver (PMID 27071666)
- Diclofenac results in decreased xenobiotic glucuronidation, in Intestines, Microsomes (PMID 27071666)
- [Diclofenac results in decreased xenobiotic glucuronidation] which results in decreased glucuronidation of mono-(2-ethylhexyl)phthalate, in Microsomes, Liver (PMID 27071666)
- [Diclofenac results in decreased xenobiotic glucuronidation] which results in decreased glucuronidation of mono-(2-ethylhexyl)phthalate, in Intestines, Microsomes (PMID 27071666)
